PRY1 (SGD:S000003615)
GO-CAM causal activity model. Organism: Saccharomyces cerevisiae S288C.

Annotated activities:
- PRY1 has fatty acid binding [PMID 28365570]
- PRY1 has magnesium ion binding [PMID 27344972]
- PRY1 acts in sterol transport [PMID 23027975]
- PRY1 acts in fatty acid transport [PMID 28365570]
- PRY1 has sterol binding [PMID 23027975]
Other statements:
- PRY1 (located in endoplasmic reticulum) [PMID 11914276]
- PRY1 (located in extracellular region) [PMID 11935221]
- PRY1 (located in fungal-type vacuole) [PMID 14562095]
- PRY1 (located in nuclear envelope) [PMID 11914276]